Rho guanine nucleotide exchange factor 6 (ARHGEF6, UniProt Q15052)

Organism: Homo sapiens

Function:
Acts as a RAC1 guanine nucleotide exchange factor (GEF)

Regulation:
ARF GTPase-activating protein GIT2 activates (+) Rho guanine nucleotide exchange factor 6
Rho guanine nucleotide exchange factor 6 activates (+) PAX Complex
Rho guanine nucleotide exchange factor 6 activates (+) PAK Complex